Organism: Homo sapiens
Assembly: Homodimer

Components:
1. FAD(3-) (CHEBI:57692)
2. TXNRD1 (Thioredoxin reductase 1, cytoplasmic, UniProt Q16881), 2 copies

EC: 1.11.1.2, 1.8.1.9
Rhea reactions: RHEA:15173, RHEA:20345
PDB structures: 2J3N, 7X1R, 2ZZC, 2ZZB, 2ZZ0
EMDB maps: EMD-32947
Evidence: physical interaction evidence used in manual assertion (ECO:0000353); wwpdb:2CFY
References: PMID 17512005, PMID 19525010, PMID 10849437

Complex: Cytoplasmic thioredoxin reductase 1 complex
Complex Portal accession: CPX-26637
Also called: KDRF complex; GRIM12 complex; Selenoprotein complex

Flavoprotein complex which reduces thioredoxin/TXN (P10599) to its dithiol-containing form. The complex is present in the cytoplasm in various tissues and is involved in the regulation of cellular redox reactions, growth and differentiation. Essential for oxygen radical scavenging to protect cells from radical oxygen species (ROS), and thereby cellular dysfunction. Binding to NADPH, results in the transportation of electrons from NADPH via FAD to the disulfide region in the N-terminal active site, and from there onwards to the C-terminal redox center of the adjacent subunit, where substrate reduction occurs.

Properties: Complex formed upon TXNRD1 monomers binding in a head-to-tail manner. The catalytic selenocysteine residue (SeCys) is located in the C-terminal FAD domain. The redox center is located on a solvent-exposed flexible arm which is reactive towards electrophilic inhibitors.

Gene Ontology: cytoplasm (GO:0005737); thioredoxin-disulfide reductase complex (GO:1902515); thioredoxin-disulfide reductase (NADPH) activity (GO:0004791)